Ortholog: uncharacterized protein
KEGG ortholog K09712

## Functional classification
  KEGG Orthology (KO) > Not Included in Pathway or Brite > Poorly characterized > Function unknown

## Genes in model organisms
  Escherichia coli K-12 MG1655: yoaF

## Cross-references
  COG: COG3042
